MNXR204266: reaction in the MetaNetX namespace

Reaction: hexadecanoyl-CoA = R total 2 coenzyme A
Not balanced or not checked.

The same reaction in each source database:
- VMH ARTPLM2: R total 2 coenzyme A => Palmitoyl-CoA (n-C16:0CoA)
- VMH ARTPLM2m: R total 2 coenzyme A => Palmitoyl-CoA (n-C16:0CoA)
